# mini-ykkC regulon

Organism: Burkholderia sp. 383
Source: RegPrecise 3
Regulator type: RNA regulatory element
Size: 1 genes in 1 operons
Method: comparative genomics reconstruction; positions are relative to the first gene's start codon

Regulated operons:
Operon ykkC
  Element: CGCCCGGGGACGACC... at 16 (score 43.8)
  ykkC (Bcep18194_A5609): Quaternary ammonium compound-resistance protein sugE

Biological process: Multidrug resistance
Regulator family: RF01068
Regulog: mini-ykkC - Burkholderia
